Reaction: UDP + an anthocyanidin 3,5-di-O-beta-D-glucoside = UDP-alpha-D-glucose + an anthocyanidin-3-O-beta-D-glucoside
Not balanced or not checked.
Compounds:
- UDP (MNXM1102128; chebi:58223), C9H11N2O12P2, charge -3, SMILES O=C1C=CN([C@@H]2O[C@H](COP(=O)([O-])OP(=O)([O-])[O-])[C@@H](O)[C@H]2O)C(=O)N1
- an anthocyanidin 3,5-di-O-beta-D-glucoside (MNXM739553; metacycM:CPD-7277), C27H23O13*8, charge 1, SMILES [*]C1=C([*])C([*])=C(O[C@@H]2O[C@H](CO)[C@@H](O)[C@H](O)[C@H]2O)C2=CC(O[C@@H]3O[C@H](CO)[C@@H](O)[C@H](O)[C@H]3O)=C(C3=C([*])C([*])=C([*])C([*])=C3[*])[O+]=C21
- UDP-alpha-D-glucose (MNXM1364019; chebi:58885), C15H22N2O17P2, charge -2, SMILES O=C1C=CN([C@@H]2O[C@H](COP(=O)([O-])OP(=O)([O-])O[C@H]3O[C@H](CO)[C@@H](O)[C@H](O)[C@H]3O)[C@@H](O)[C@H]2O)C(=O)N1
- an anthocyanidin-3-O-beta-D-glucoside (MNXM738236; metacycM:Anthocyanidin-3-O-beta-D-glucosides), C21H12O7*9, charge 1, SMILES [*]C1=C([*])C([*])=C(C2=[O+]C3=C([*])C([*])=C([*])C([*])=C3C=C2O[C@@H]2O[C@H](CO)[C@@H](O)[C@H](O)[C@H]2O)C([*])=C1[*]

The same reaction in each source database:
- MetaCyc: UDP-alpha-D-glucose + an anthocyanidin-3-O-beta-D-glucoside => UDP + an anthocyanidin 3,5-di-O-beta-D-glucoside + H+

Names: anthocyanidin 3-O-glucoside 5-O-glucosyltransferase
EC numbers: 2.4.1.298 (anthocyanidin 3-O-glucoside 5-O-glucosyltransferase)
Source identifiers: MetaCyc RXN-13966
MetaNetX MNXR143909
